Organism: Homo sapiens
Source: CORUM
Cell line: in vitro
Purification: two hybrid; coimmunoprecipitation; gst pull down
Reference: PMID 16606617

Subunits (2):
- RARA (retinoic acid receptor alpha): Retinoic acid receptor alpha
- ASXL1 (ASXL transcriptional regulator 1): Polycomb group protein ASXL1

Complex: ASXL1-RARA complex
Formation of the ASXL1-RARA complex is ligand-dependent.
Functions: nucleus; positive regulation of DNA-templated transcription; cellular response to retinoic acid
Drugs: Using luciferase reporter gene experiments in HeLa cells, it was shown that tretinoin (all-trans retinoic acid; atRA) increases the activity of the ASXL1-RARA complex (PMID: 16606617).
